Fibroblast growth factor 10, fibroblast growth factor receptor 2 isoform IIIb signaling in genital tissue, reduced
Key event 2399, AOP-Wiki

Level of organisation: Cellular
Organ: undifferentiated genital tubercle
Component: process mesenchymal-epithelial cell signaling (GO:0060638), object fibroblast growth factor receptor 2 (PR:000001449), action decreased
Component: process mesenchymal-epithelial cell signaling (GO:0060638), object fibroblast growth factor 10 (PR:000007480), action decreased
Component: object fibroblast growth factor 10 (PR:000007480), action decreased
Component: process cell activation (GO:0001775), object fibroblast growth factor 2 (PR:000007489), action decreased
Upstream events: Androgen receptor nuclear transcriptional activity in genital-tubercle tissues, reduced
Downstream events: Preputial epithelial morphogenesis, disrupted
Taxa (evidence): mammals (high), Mus musculus (high), Homo sapiens (high), guinea pig (high)
Life stages: Embryo (high), Foetal (high), Fetal to Parturition (high), Development (high)
Sex: Unspecific (high)

Part of:
- Androgen receptor antagonism leads to delayed preputial separation via reduced fibroblast growth factor in genital-tubercle tissues (AOP 619, as key event)

How it works:
This event describes a decrease in Fibroblast growth factor (FGF) signaling mediated by changes to FGF10 and/or FGFR2-IIIb within genital tissues. It reflects a state in which FGF10 ligand availability is reduced and/or FGFR2-IIIb expression or activation is diminished.
The biological compartment it is measured in are mesenchymal and epithelial cells in genital tissues including GT, preputial lamina, and urethral epithelium (Wang et al., 2025).
FGF10/FGFR2-IIIb signaling plays an essential role in epithelial morphogenesis during external genital development by influencing outgrowth of preputial epithelium, maintenance of epithelial cell processes, and coordination of mesenchymal epithelial interactions required from normal foreskin/clitoral hood formation.
This signaling has been demonstrated to play the same role in other tissues, i.e., lung and palate, as well (Rice et al., 2004; Warburton et al., 2003).

How it is measured or detected:
Direct evidence with well validated and widely used techniques that measure ligand/receptor expression and activation.
Expression of FGF10 and FGFR2-IIIb:
- RT-qPCR
- In situ hybridation
- IHC/IF
- Western blotting
Receptor activation of FGFR2-IIIb by way of phosphorylation state:
- ICH or Western blot
- Immunoprecipation followed by phospho-Western blotting
Indirect evidence well validated and widely used techniques that correlate to ligand/receptor expression and activation.
Expression of genes induced by FGF signaling can be measured via:
- RT-qPCR
- RNA-seq
- In situ hybridization

Taxonomic applicability:
Taxonomic Applicability
FGF family and FGF receptors are present and functionally conserved across vertebrates however, their association with external genital development has not been established in non-mammals. This association has been established in mice, humans, and guinea pigs (Wang et al., 2025; Beleza-Meireles et al., 2007; Gredler et al., 2015). SeqAPASS results for taxonomic conservation is attached for FGF10 and FGFR2 as FGF10_SeqAPASS.xlsx and FGFR2_SeqAPASS.xlsx respectively.
Lifestage Applicability
The highest impact of FGF10/FGFR2-IIIb signaling on the development of GT and preputial tissues occurs in embryonic stages, during the period where these structures are established (Harada et al., 2015). It’s plausible that there are residual effects of this signaling in epithelial maturation in the perinatal and postnatal periods based on its role in other tissues (Cui and Li 2013).
Sex Applicability
FGF10/FGFR2-IIIb signaling in genital and pre-cursor tissues occurs in both sexes during development.

References:
Beleza-Meireles, A., Lundberg, F., Lagerstedt, K., Zhou, X., Omrani, D., Frisén, L., & Nordenskjöld, A. (2007). FGFR2, FGF8, FGF10 and BMP7 as candidate genes for hypospadias. European Journal of Human Genetics, 15(4), 405-410.
Cui, Y., & Li, Q. (2013). Expression and functions of fibroblast growth factor 10 in the mouse mammary gland. International journal of molecular sciences, 14(2), 4094-4105.
Gredler, M. L., Seifert, A. W., & Cohn, M. J. (2015). Tissue-specific roles of Fgfr2 in development of the external Genitalia. Development, 142(12), 2203-2212.
Harada, M., Omori, A., Nakahara, C., Nakagata, N., Akita, K., & Yamada, G. (2015). Tissue‐specific roles of FGF signaling in external genitalia development. Developmental Dynamics, 244(6), 759-773.
Rice, Ritva, Bradley Spencer-Dene, Elaine C. Connor, Amel Gritli-Linde, Andrew P. McMahon, Clive Dickson, Irma Thesleff, and David PC Rice. "Disruption of Fgf10/Fgfr2b-coordinated epithelial-mesenchymal interactions causes cleft palate." The Journal of clinical investigation 113, no. 12 (2004): 1692-1700.
Wang, S., & Zheng, Z. (2025). Differences in Formation of Prepuce and Urethral Groove During Penile Development Between Guinea Pigs and Mice Are Controlled by Differential Expression of Shh, Fgf10 and Fgfr2. Cells, 14(5), 348.
Warburton, D., Bellusci, S., Del Moral, P. M., Kaartinen, V., Lee, M., Tefft, D., & Shi, W. (2003). Growth factor signaling in lung morphogenetic centers: automaticity, stereotypy and symmetry. Respiratory research, 4(1), 5.